Biosynthesis of anthrapyrone A, anthrapyrone B, anthrapyrone C in Streptomyces nitrosporeus ATCC 12769

Organism: Streptomyces nitrosporeus ATCC 12769 (NCBI taxon 28894)
Biosynthetic class: PKS, Type II aromatic (cyclases CP967_10325, CP967_10405)
Locus: CP023702, positions 2331924-2405906. Evidence linking the locus to the compound: Heterologous expression [doi:10.1016/j.cels.2025.101237]; Correlation of genomic and metabolomic data [doi:10.1016/j.cels.2025.101237]
Annotation: completeness unknown, quality questionable.

Compounds
anthrapyrone A: C26H23NO9S, 525.1100 Da; SMILES O=C1C2=C(C)C=C3C(C(C(C(O)=CC=C4)=C4C3=O)=O)=C2OC([C@@](C)(O)CSC[C@H](NC(C)=O)C(O)=O)=C1; structure evidence: Mass spectrometry [doi:10.1016/j.cels.2025.101237]
anthrapyrone B: C22H16O7S, 424.0600 Da; SMILES O=C1C2=C(C)C=C3C(C(C(C(O)=CC=C4)=C4C3=O)=O)=C2OC(C5(O)CSCC5O)=C1; structure evidence: Mass spectrometry [doi:10.1016/j.cels.2025.101237]
anthrapyrone C: C21H16O7, 380.0900 Da; SMILES CC1=C(C(O)=C(C2=C1)C(C3=C(C2=O)C=CC=C3O)=O)C(OCC(C)4O)=CC4=O; structure evidence: Mass spectrometry [doi:10.1016/j.cels.2025.101237]

References: doi:10.1016/j.cels.2025.101237